A human disease entry

## Pathogens
* Streptococcus suis

Name of this disease: Streptococcus suis infection
KEGG disease H01406
Category: Bacterial infectious disease

Streptococcus suis, a Gram positive coccus, is a zoonotic pathogen that infects pigs and can occasionally cause serious infections in humans. The first case in humans was reported in Denmark in 1968. Human infection with S. suis occurs sporadically in Europe and North-America and case reports suggest that it is almost exclusively related to occupational exposure to pigs or pork products. Incidences of human infection with S. suis are greater in S.E. Asia and China. Meningitis is the most common presentation in humans, but septicaemia and endocarditis are also seen.

## Classification
* Human diseases in ICD-11 classification > 01 Certain infectious or parasitic diseases > Certain staphylococcal or streptococcal diseases > 1B53  Meningitis due to Streptococcus
* Genome-based classification of infectious diseases > Bacterial infections > Infections caused by Gram-positive bacteria

## Cross-references
* ICD-11: 1B53
* MeSH: D008581

## References
* Holden MT et al. Rapid evolution of virulence and drug resistance in the emerging zoonotic pathogen Streptococcus suis. PLoS One 4:e6072 (2009) doi:10.1371/journal.pone.0006072
* Chen C et al. A glimpse of streptococcal toxic shock syndrome from comparative genomics of S. suis 2 Chinese isolates. PLoS One 2:e315 (2007) doi:10.1371/journal.pone.0000315
